Reaction: [Sulfur-carrier protein]-Gly-NH-CH2-C(O)-S-L-cysteine <=> [Sulfur-carrier protein]-Gly-Gly-L-Cys
KEGG reaction R11523

Equation
[Sulfur-carrier protein]-Gly-NH-CH2-C(O)-S-L-cysteine <=> [Sulfur-carrier protein]-Gly-Gly-L-Cys

Compounds
  [Sulfur-carrier protein]-Gly-NH-CH2-C(O)-S-L-cysteine (C20729, C7H12N3O4SR)
  [Sulfur-carrier protein]-Gly-Gly-L-Cys (C21437, C7H12N3O4SR)

Enzymes
  [CysO sulfur-carrier protein]-S-L-cysteine hydrolase (EC 3.13.1.6)
